Relations of Homo sapiens RGMB in Comparative Toxicogenomics Database, through Pathway Commons
Gene-to-gene relations here were derived automatically, often by joining two papers through a shared chemical. They need not mean that one gene acts on the other.

RGMB has its expression controlled by NOG [PMID 27188386].
RGMB is affected by 17beta-estradiol [PMID 19167446]; 17beta-hydroxy-5alpha-androstan-3-one [PMID 29581250]; 2,3,7,8-tetrachlorodibenzodioxine [PMID 20106945, 21632981, 26238291, 32109520]; 2-palmitoylglycerol [PMID 37199045]; 4-(N-nitrosomethylamino)-1-(3-pyridyl)butan-1-one [PMID 20146248]; Arsenic [PMID 25304211]; BKM120 [PMID 36139627]; CGP 52608 [PMID 28238834]; Dasatinib [PMID 20579391]; N(alpha)-methyl-L-tryptophan [PMID 31054353]; aflatoxin B1 [PMID 27153756]; benzo[a]pyrene [PMID 20106945, 20146248, 21632981, 22316170, 26238291, 27901495]; benzo[a]pyrene diol epoxide I [PMID 20382639]; bisphenol A [PMID 29275510]; boron molecular entity [PMID 30684454]; calcitriol [PMID 21592394]; cyclosporin A [PMID 20106945]; cytarabine [PMID 21198554]; diallyl trisulfide [PMID 34995734]; dorsomorphin [PMID 27188386]; doxorubicin [PMID 29803840]; entinostat [PMID 27188386]; formaldehyde [PMID 20655997]; leflunomide [PMID 28988120]; melphalan [PMID 22363485].
RGMB is affected by mercury dibromide [PMID 27188386]; methylparaben [PMID 31745603]; nickel atom [PMID 24768652]; p-chloromercuribenzoic acid [PMID 26272509, 27188386]; paracetamol [PMID 29067470, 33387578]; perfluorooctane-1-sulfonic acid [PMID 25812627]; perfluorooctanoic acid [PMID 25812627]; phenylmercury acetate [PMID 26272509, 27188386]; potassium chromate [PMID 22714537]; quercetin [PMID 21632981]; sotorasib [PMID 36139627]; sunitinib [PMID 31533062]; temozolomide [PMID 31758290]; testosterone [PMID 21592394]; trametinib [PMID 36139627]; trichostatin A [PMID 24935251]; urethane [PMID 28818685]; valproic acid [PMID 23179753, 24383497, 24935251, 29154799]; vorinostat [PMID 27188386].
RGMB is in a complex with RORA.